Candidate Homo sapiens genes, from OCR of the figure and alias matching: SMAD5, SMAD1, SHH, WNT11, FOXA2, TH, PITX3, LMX1A

Caption: Diagram of putative mDA differentiation pathway based on this and other studies.
Paper: BMP and TGF-β pathway mediators are critical upstream regulators of Wnt signaling during midbrain dopamine differentiation in human pluripotent stem cells. Jingli Cai, et al. Dev Biol. ;376(1):62-73. PMC3983720, F8
Pathway figure: Diagram of putative mDA differentiation pathway based on this and other studies
